Organism: Homo sapiens

Ligands in cell-cell communication lists:
1. CLEC2B (C-type lectin domain family 2 member B): listed by CellPhoneDB (via LIANA), CellPhoneDB v5, CellTalkDB, ConnectomeDB2025, ICELLNET v2, LIANA consensus, LRdb, NicheNet v2, connectomeDB2020; Signaling by Lectin; ligand-receptor; plasma membrane ligand; PMID 24223577, 17057721, 23929856

Receptor: KLRF1
Protein name: Killer cell lectin-like receptor subfamily F member 1